RHEA:57064: D-apionolactonase

Enzyme classification: EC 3.1.1.115, D-apionolactonase
Equation: D-apionolactone + H2O = D-apionate + H(+)
Left side:
- D-apionolactone: CHEBI:141216; formula C5H8O5, charge 0; SMILES O=C1OC[C@](O)(CO)[C@H]1O
- H2O [water]: CHEBI:15377; formula H2O, charge 0; SMILES O
Right side:
- D-apionate: CHEBI:141352; formula C5H9O6, charge -1; SMILES O=C([O-])[C@H](O)C(O)(CO)CO
- H(+) [hydron]: CHEBI:15378; formula H, charge 1; SMILES [H+]
Reaction SMILES (left to right): O=C1OC[C@](O)(CO)[C@H]1O.[H]O[H]>>O=C([O-])[C@H](O)C(O)(CO)CO.[H+]
Status: approved, chemically balanced.
Cross-references: MetaCyc RXN-20932

Enzymes curated in Swiss-Prot (1 proteins, 1 organisms):
- Brucella anthropi (strain ATCC 49188 / DSM 6882 / CCUG 24695 / JCM 21032 / LMG 3331 / NBRC 15819 / NCTC 12168 / Alc 37) (Ochrobactrum anthropi): apnL, D-apionate lactonase (A6X3G3; experimental; PMID:29867142)

Literature: PMID:29867142
